Automatic matches of the figure's words to Homo sapiens gene names (unchecked): CXCL10, IL6, TNF, IL1B, IKBKG, NFKBIA, IFNG, IKBKB, CHUK, TGFB1, TGFB2, TGFB3, IL18

Caption: Digital illustration of the NF-κB signalling pathway in healthy and COVID-19 condition in association with proinflammatory factors
Paper: NF-κB signalling as a pharmacological target in COVID-19: potential roles for IKKβ inhibitors. Mahesh Kandasamy. Naunyn Schmiedebergs Arch Pharmacol. 2021 Jan 4 :1-7. PMC7780215, F1
Pathway figure: Digital illustration of the NFKB signalling pathway in healthy and COVID-19 condition in association with proinflammatory factors
